ZNF431: pathway-derived functional interactions
Reactome functional interaction network. Organism: Homo sapiens.

- ZNF431 is acted on by [expression control] NFYB.